Relations of Homo sapiens HLA-E in Comparative Toxicogenomics Database, through Pathway Commons

HLA-E is affected by 17beta-estradiol [PMID 21185374]; 2,3,7,8-tetrachlorodibenzodioxine [PMID 20106945, 21632981]; 4-phenylbutyric acid [PMID 14583596]; Arsenic Trioxide [PMID 19128835, 22521957]; N(alpha)-methyl-L-tryptophan [PMID 31054353]; N-methyl-4-phenylpyridinium [PMID 24810058]; Selenium [PMID 19244175]; Vitamin E [PMID 19244175]; all-trans-retinoic acid [PMID 15498508, 33167477]; antimycin A [PMID 33512557]; aristolochic acid A [PMID 33212167]; benzo[a]pyrene [PMID 21632981, 27901495]; benzo[a]pyrene diol epoxide I [PMID 19150397]; bis(2-ethylhexyl) phthalate [PMID 31163220]; cadmium atom [PMID 35301059]; calcitriol [PMID 21592394]; cefuroxime [PMID 25811541]; ciprofloxacin [PMID 25811541]; clindamycin [PMID 25811541]; clozapine [PMID 36482696]; cobalt dichloride [PMID 19376846]; cyclosporin A [PMID 22147139]; disodium selenite [PMID 18175754]; doxorubicin [PMID 29803840]; entinostat [PMID 27188386].
HLA-E is affected by etoposide [PMID 25811541]; famotidine [PMID 25811541]; hydrochlorothiazide [PMID 25811541]; isotretinoin [PMID 20436886]; ketorolac [PMID 25811541]; lincomycin [PMID 25811541]; malathion [PMID 32069766]; menadione [PMID 20044591]; methylparaben [PMID 31745603]; mifepristone [PMID 22490650]; ochratoxin A [PMID 29098329]; ofloxacin [PMID 25811541]; piroxicam [PMID 21858171]; progesterone [PMID 22490650]; quercitrin [PMID 25193878]; simvastatin [PMID 25811541]; sunitinib [PMID 31533062]; tamibarotene [PMID 15498508]; temozolomide [PMID 31758290]; tert-butyl hydroperoxide [PMID 15336504]; testosterone [PMID 21592394, 33359661]; thalidomide [PMID 25811541]; thimerosal [PMID 27188386]; tolmetin [PMID 25811541]; uranium atom [PMID 15672453].
HLA-E is affected by urethane [PMID 28818685]; valproic acid [PMID 19101580, 23179753, 25979313, 27188386]; zoledronic acid [PMID 24714768].